MNXR115817: DCARNCOALIG-RXN.c

Reaction: (S)-carnitine + H(+) + CoA = (S)-carnitinyl-CoA + H2O
Mass and charge balanced.
EC numbers: 3.1.2; 6.3.2.-

The same reaction in each source database:
- MetaCyc DCARNCOALIG-RXN: (S)-carnitinyl-CoA + H2O => D-carnitine + coenzyme A + H+
- ModelSEED rxn19447 (DCARNCOALIG-RXN.c): CoA + H+ + D-Carnitine = H2O + D-carnitinyl-CoA
